CRIP2 (cysteine-rich protein 2)
Signalling relations curated in SPIKE. Organism: Homo sapiens.

Interacts with: ATN1 (IP) [PMID 16713569]; SRF (IP) [PMID 16713569]; VOPP1 (Y2H) [PMID 16169070]; SH3GL3 (Y2H) [PMID 16169070]; HAP1 (Y2H) [PMID 16169070]